Cytochrome P450 reaction cycle
Cytochrome b5 activates the 17,20-lyase activity of human cytochrome P450 17A1 by increasing the coupling of NADPH consumption to androgen production. Hwei-Ming Peng, et al. Biochemistry. ;55(31):4356-4365. PMC5287367, F2

Cytochrome P450 reaction cycle. Uncoupling reactions occur after binding of molecular oxygen, yielding superoxide or, if the second proton is not delivered to the distal oxygen (pathway a), hydrogen peroxide (pathway b). If compound I undergoes 2-electron reduction, uncoupling occurs via the oxidase shunt.
